Organism: Homo sapiens

Regulation collected from pathway and interaction resources:
- MYCN (N-myc proto-oncogene protein) induces transcription of [this gene product] [TransmiR; PMID 27167114]
- REST (RE1-silencing transcription factor) regulates transcription of [this gene product] [TransmiR; PMID 24728992]

Target: hsa-miR-330
Identifier: MIMAT0000751